Reaction: diphosphate (MNXM11) + adenylylcarboxyglycine residue (MNXM145753) = ATP (MNXM3) + N-Alkylglycine (MNXM728582)
Not balanced or not checked.
Compounds:
- diphosphate (MNXM11; chebi:33019), HO7P2, charge -3, SMILES [H]OP(=O)([O-])OP(=O)([O-])[O-]
- adenylylcarboxyglycine residue (MNXM145753; chebi:83151), C12H15N6O8P*, charge -1, SMILES [*]NCC(=O)OP(=O)([O-])OC[C@H]1O[C@@H](N2C=NC3=C2N=CN=C3N)[C@H](O)[C@@H]1O
- ATP (MNXM3; chebi:30616), C10H12N5O13P3, charge -4, SMILES NC1=NC=NC2=C1N=CN2[C@@H]1O[C@H](COP(=O)([O-])OP(=O)([O-])OP(=O)([O-])[O-])[C@@H](O)[C@H]1O
- N-Alkylglycine (MNXM728582; seedM:cpd27582), C2H4NO2*, charge 0, SMILES [*][NH2+]CC(=O)[O-]

The same reaction in each source database:
- ModelSEED: ATP + N-Alkylglycine = PPi + H+ + SAMP-C-Terminal-adenylate

Names: SAMP-activating enzyme
EC numbers: 2.7.7.100 (SAMP-activating enzyme)
Source identifiers: ModelSEED rxn46225
MetaNetX MNXR186751
